Gopc (MGI:MGI:2149946)
Organism: Mus musculus
Type: Gene Ontology causal activity model

Annotated activities:
- Gopc has GTPase regulator activity [PMID 11162552]
- Gopc acts causally upstream of or within spermatid nucleus differentiation (occurs in spermatid) [PMID 16765935]
- Gopc has protein binding; input Grid2 [PMID 12372286]
- Gopc has protein binding; input Becn1 [PMID 12372286]
- Gopc has protein binding; input Grid1 [PMID 12372286]
Other statements:
- Gopc (located in synapse) [PMID 12372286]
- Gopc (part of protein-containing complex) [PMID 18468998]